Relations of Homo sapiens GAGE8 in Comparative Toxicogenomics Database, through Pathway Commons

GAGE8 is affected by bisphenol A [PMID 31715268].